Pathway figure: Comprehensive insight into the correlation between ncRNAs and the Wnt/Beta-catenin signalling pathway in gastric cancer pathogenesis
Paper: A comprehensive insight into the correlation between ncRNAs and the Wnt/β-catenin signalling pathway in gastric cancer pathogenesis. Roozbeh Akhavanfar, et al. Cell Commun Signal. 2023;21:166. PMC10308667, F3
Possible Homo sapiens genes, matched automatically to the figure's text: WNT1, LINC01133, SNHG11, APC, HOXA11-AS, CDK14, DKK2, GSK3B, BCL9, CTNNB1, MIR577, FOXP1, WNT3A, SOX4, TOB1-AS1, HMGA1, LINC01606, LINC02381

Caption: LncRNAs associated with miRNAs in modulating Wnt/β-catenin signaling in GC
